Decreased, anxiety leads to Decreased, sheltering
Key event relationship 645, AOP-Wiki
Upstream event: Decreased, anxiety
Downstream event: Decreased, sheltering

Part of:
- 5-hydroxytryptamine transporter (5-HTT; SERT) inhibition leading to decreased shelter seeking and increased predation (AOP 98)